Relations of Homo sapiens ultra-long-chain fatty acyl-CoA(4-) in HumanCyc, through Pathway Commons
The pairs below are inferred automatically from reactions and complexes. Any citations are for those, not for the pair itself.

ultra-long-chain fatty acyl-CoA(4-) reacts with sphingoid base(1+).